Pathway figure: Molecular pathways underlying the development of the male external genitalia
Paper: The Genetic and Environmental Factors Underlying Hypospadias. Aurore Bouty, et al. Sex Dev. ;9(5):239-259. PMC5012964, F2
Text mining of the figure suggests these Homo sapiens genes: FGF8, BMP7, HOXA13, HOXD13, BMP2, WNT5A, SHH, CTNNB1, FGF10, BMP4

Caption: The molecular pathways underlying the development of the male external genitalia. A–C The hormone-independent phase where the urogenital sinus is indifferent. This phase occurs following the division of the cloacal membrane into the urogenital sinus and anal membrane. A At this stage the tissue is made up of the urethral folds (dark blue), the urethral epithelium (light blue), the labioscrotal swellings (light orange), and the mesenchyme of the GT (dark orange). B The GT (enlarged in box) consists of a urethral plate epithelium (UE), including the distal urethral epithelium (DUE), surrounded by a bilateral mesenchyme (ME). Numerous signalling molecules contribute to GT outgrowth and differentiation during this first phase. A central cue is SHH, which is expressed in the UE, and activates its pathway via its receptor Patched (PTCH). In the bilateral mesenchyme the HH pathway activates the expression of Hoxa13 and Hoxd13, Wnt5a and its pathway (including β-catenin). SHH signalling also activates Fgf8 and Bmp7 in the DUE. SHH has a positive feedback loop with FGF10 in the mesenchyme. SHH signalling is required for both GT outgrowth and cell survival. SHH targets Fgf8 and Wnt5a are also necessary for outgrowth. Opposing this, BMP4 (and other BMPs) repress outgrowth, perhaps via their repression of Wnt5a and Fgf8. C BMP4 also represses proliferation while activating cell apoptosis, a balance that is counteracted by SHH signaling. D The later hormone-dependent stage of development after masculinisation has occurred. During masculinisation, testosterone secreted by the testis causes the GT to elongate and urogenital membrane to transform into urethral groove. Following this, all components of the penis start to close ventrally, giving rise to the median raphe. A balance between testosterone and oestrogen signalling regulates these processes. The colour of each tissue represents its origin in the previous stages.
